Kinetic measurements of one enzymatic reaction
Homo sapiens: alcohol dehydrogenase (EC 1.1.1.1), ADH4 (P08319). Source: Physical and enzymatic properties of a class II alcohol dehydrogenase isozyme of human liver: pi-ADH (PMID 6397223).
  - forward direction; tissue liver; pH 10, 25 °C; Km(2-Deoxy-D-ribose) 0.31 M, kcat 2.833 s^-1, concentration(NAD+) 0.0024 M, kcat/Km(2-Deoxy-D-ribose) 10 M^-1 s^-1

Reaction: NAD+ + 2-Deoxy-D-ribose <-> Unknown + NADH + H+ (SABIO-RK)
MetaNetX Reaction: MNXR133789